# The 4 TMS TMEM128 (TMEM128) Family (TC 9.B.202)

Transporter Classification Database family. Class 9: Incompletely Characterized Transport Systems; subclass 9.B: Putative transport proteins. 2 transport systems.

9.B.202.1.1  TMEM128 isoform 1 of 165 aas and 4 TMSs. Function unknown.
  Example: TMEM128 of Homo sapiens
  Protein: TMEM128 (D3DVS1) - Transmembrane protein 128 - Homo sapiens (Human) - 4 TMS

9.B.202.1.2  Uncharacterized protein of 208 aas and 4 TMSs
  Example: UP of Dictyostelium discoideum (Slime mold)
  Protein: tmem128 (Q54Z03) - Uncharacterized protein - Dictyostelium discoideum (Slime mold) - 4 TMS